Curated chemical-gene interactions, Comparative Toxicogenomics Database
Organism: Homo sapiens

The compound results in increased phosphorylation of protein:
- AKT1, EGFR, STAT3 (PMID 30623574)

The compound results in increased expression of mRNA:
- CXCL8, IL6 (PMID 30623574)

The compound results in increased secretion of protein:
- CXCL8, IL6 (PMID 30623574)

Interactions in context:
- Erlotinib Hydrochloride inhibits the reaction [the compound results in increased phosphorylation of AKT1 protein] (PMID 30623574)
- osimertinib inhibits the reaction [the compound results in increased phosphorylation of AKT1 protein] (PMID 30623574)
- 1-(6-((3-methoxyestra-1,3,5(10)-trien-17-yl)amino)hexyl)-1H-pyrrole-2,5-dione inhibits the reaction [the compound results in increased secretion of CXCL8 protein] (PMID 30623574)
- Dexamethasone inhibits the reaction [the compound results in increased expression of CXCL8 mRNA] (PMID 30623574)
- Erlotinib Hydrochloride inhibits the reaction [the compound results in increased expression of CXCL8 mRNA] (PMID 30623574)
- Erlotinib Hydrochloride inhibits the reaction [the compound results in increased secretion of CXCL8 protein] (PMID 30623574)
- osimertinib inhibits the reaction [the compound results in increased expression of CXCL8 mRNA] (PMID 30623574)
- osimertinib inhibits the reaction [the compound results in increased secretion of CXCL8 protein] (PMID 30623574)
- STO 609 inhibits the reaction [the compound results in increased secretion of CXCL8 protein] (PMID 30623574)
- Erlotinib Hydrochloride inhibits the reaction [the compound results in increased phosphorylation of EGFR protein] (PMID 30623574)
- osimertinib promotes the reaction [the compound results in increased phosphorylation of EGFR protein] (PMID 30623574)
- Dexamethasone inhibits the reaction [the compound results in increased expression of IL6 mRNA] (PMID 30623574)
- Erlotinib Hydrochloride inhibits the reaction [the compound results in increased expression of IL6 mRNA] (PMID 30623574)
- Erlotinib Hydrochloride inhibits the reaction [the compound results in increased secretion of IL6 protein] (PMID 30623574)
- osimertinib inhibits the reaction [the compound results in increased expression of IL6 mRNA] (PMID 30623574)
- osimertinib inhibits the reaction [the compound results in increased secretion of IL6 protein] (PMID 30623574)
- osimertinib inhibits the reaction [the compound results in increased phosphorylation of STAT3 protein] (PMID 30623574)

Compound: Derp2 allergen, Dermatophagoides pteronyssinus (MeSH C559662)
